# 2,2',3,3',4',5-Hexachloro-4-biphenylol
KEGG compound C14728

Properties:
* Formula: C12H4Cl6O
* Exact mass: 373.8393
* Mol weight: 376.8776

Cross-references:
* CAS: 158076-62-1
* PubChem: 17395727
* ChEBI: 34195
* NIKKAJI: J1.807.343I
